Caption: Syncytin-1 regulation of syncytium homeostasis. The left panel illustrates that under physiological conditions, or early stage of preeclampsia, low levels of hypoxia and ROS will activate syncytin-1 expression through cAMP and GCMa-mediated pathway. A sufficient level of syncytin-1 leads to upregulation of CDK4, E2F1, and C-Myc, which ensures G1/S transition, promoting cytotrophoblast proliferation. At the same time, syncytin-1 mediates cell fusion and the formation of syncytiotrophoblast and keeps the trophoblast apoptosis at low levels. These actions work together to achieve the syncytium homeostasis, which supports the normal pregnancy. The right panel depicts the pathological situation. High levels of ROS, severe hypoxia, genetic predisposition, or a combination of these factors, may overwhelm the feedback mechanism for upregulation of syncytin-1. At a late stage of preeclampsia, the detrimental factors may affect DNMT expression, leading to hypermethylation and epigenetic silencing of syncytin-1 promoter. An insufficient level of syncytin-1 leads to blocking of G1/S transition, inhibition of trophoblast proliferation, and a reduced cytotrophoblast pool. The low level of syncytin-1 and reduced cell fusion will affect the repair of syncytium. Furthermore, a low level of syncytin-1 causes apoptosis of syncytiotrophoblasts, increases the syncytial deportation, and ultimately, the syncytium deficiency, which contributes to the development of preeclampsia. On the other hand, some preeclamptic conditions may further aggravate the syncytium deficiency, leading to the deterioration of the disease
Paper: Morphological changes of placental syncytium and their implications for the pathogenesis of preeclampsia. Cynthia S. Roland, et al. Cell Mol Life Sci. ;73(2):365-376. PMC4846582, F1
Pathway figure: Syncytin-1 regulation of syncytium homeostasis
